# (Gal)2 (GalNAc)1 (GlcNAc)2 (Neu5Ac)1
KEGG glycan G02947

[Properties]
  Mass: 1243.1
  Composition: (Gal)2 (GalNAc)1 (GlcNAc)2 (Neu5Ac)1

[Cross-references]
  CCSD
  GlyTouCan: G34863TS
  JCGGDB: JCGG-STR009852
